# Dbn1 (drebrin 1)

Organism: Rattus norvegicus
Source: PhosphoSitePlus regulatory sites

Modified sites with a known effect (1):
- S142 phosphorylation: NGLARLSsPVLHRLR | process: cell motility, altered; cytoskeletal reorganization | note: phospho-dephospho cycle required for proper neuroblast orientation during polarized migration along the rostral migratory stream (RMS). | PMID 25945928

Protein type: Actin-binding; Cytoskeletal; Motility/polarity/chemotaxis
UniProt: Q07266
